Candidate Homo sapiens genes, from OCR of the figure and alias matching: PPAT, CNOT11, ABI3, FANCD2, ADGRL1, HADH, HSD17B12, ADGRL2, PDE6A, NDUFAB1, PCSK7, DGAT1, PDE6B, MCAT

Caption: Summary of mapped candidate genes involved in the biosynthesis of storage lipids in J. curcas. The genes, indicated in blue text, are as follows: Plastid—(1) PDEα α-subunit of the pyruvate dehydrogenase (PDH) complex, PDEβ β-subunit of the PDH complex, PDE2 dihydrolipoyl transacetylase component of the PDH complex and PDE3 dihydrolipoamide dehydrogenase component of the PDH complex; (2) CTα α-subunit of the heteromeric acetyl-coA carboxylase (ACCase) complex, CTβ β-subunit of the heteromeric ACCase complex, BCCP biotin carboxyl carrier protein and BC biotin-carboxylase subunit of the heteromeric ACCase complex; (3) MCAT malonyl-CoA:ACP malonyltransferase (4,8 and 9) and KAS 3-ketoacyl-ACP synthase; (5) KAR 3-ketoacyl-ACP reductase; (6) HADH 3-hydroxylacyl-ACP dehydratase; (7) EAR enoyl-ACP reductase; (10) SAR stearoyl-ACP reductase; (11) ACP acyl carrier protein; (12) ACP-TE acyl-ACP thioesterase; (13) ACS acyl-CoA synthetase. Cytosol —(14) DHAPR dihydroxyacetone phosphate reductase. Endoplasmic Reticulum (ER)—(15) GPAT glycerol-3-phosphate acyltransferase; (16) LPAAT lysophosphatidic acid acyltransferase; (17) PAP phosphatidate phosphatase; (18) DCPT diacylglycerol:choline phosphatidyltransferase; (19, 20) FAD fatty acid desaturase; (21) LPCAT 1-acylglycerol-3-phosphocholine acyltransferase; (22) DGAT diacylglycerol acyltransferase; (23) PDAT phospholipid:diacylglycerol acyltransferase. Nucleus —regulatory proteins including Wrinkled1 (WRI1), Leafy Cotyledon 1 & 2 (LEC1 & LEC2), FUSCA3, GLABRA2, Abscisic Acid Insensitive 3 & 4 (ABI3 & ABI4) and DOF4. Abbreviations used for pathway intermediates (black) include DHAP dihydroxyacetone phosphatase, Gly-3-P glycerol-3-phosphate, Lyso-PA lysophosphatidic acid, PA phosphatidic acid, DAG diacylglycerol, TAG triacylglycerol, PC phosphatidylcholine and LPC lysophosphatidylcholine
Paper: Identification of QTL markers contributing to plant growth, oil yield and fatty acid composition in the oilseed crop Jatropha curcas L. Andrew J. King, et al. Biotechnol Biofuels. 2015;8:160. PMC4583170, F3
Pathway figure: Summary of mapped candidate genes involved in the biosynthesis of storage lipids in J
